Relations between molecules in a Homo sapiens pathway from PathBank.
Pathway Commons derived these pairs by rule from the database's reactions. Any PMIDs belong to those reactions, and may not test the pair.

- ABAT catalyses a step that precedes the step catalysed by ALDH2; ALDH6A1 [PMID 1527093, 6418146, 10947204, 11238307, 15304357].
- ACACA catalyses a step that precedes the step catalysed by MLYCD [PMID 10455107, 20952656].
- ACADM catalyses a step that precedes the step catalysed by ACSS1, ACSS3; ECHS1 [PMID 1047780, 2565344, 3035565, 3597357, 7558027, 7698750 and 19 more]; PCCA, PCCB [PMID 2565344, 3460076, 8188292].
- ACAT1 catalyses a step that precedes the step catalysed by ACACA [PMID 5725512, 17371050, 20952656]; ACAT2 [PMID 5725512, 15733928, 17371050]; ACSS1 [PMID 676035, 4326157, 11150295, 16788062, 17371050, 17762044 and 2 more]; ACSS3 [PMID 16788062, 17371050, 17762044, 20167786, 34289383]; ALDH2; ALDH6A1 [PMID 676035, 1527093, 6418146, 10947204, 17371050, 20167786 and 1 more]; BCKDHA, DBT [PMID 676035, 1429740, 2188967, 2365818, 2914958, 3718468 and 8 more]; BCKDHB [PMID 676035, 1429740, 2188967, 2365818, 2699399, 2914958 and 10 more]; DLD [PMID 676035, 1429740, 1542694, 2188967, 2365818, 2914958 and 19 more].
- ACAT2 catalyses a step that precedes the step catalysed by ACACA [PMID 15733928, 20952656]; ACAT1 [PMID 5725512, 15733928, 17371050]; ACSS1, ACSS3 [PMID 15733928]; ALDH2; ALDH6A1 [PMID 10947204, 15733928]; BCKDHA, BCKDHB, DBT, DLD [PMID 2365818, 3718468, 9621512, 15733928].
- ACSS1 catalyses a step that precedes the step catalysed by ACACA [PMID 20952656]; ACADM [PMID 2565344, 3035565, 7061426, 7150652, 7698750, 8276399 and 7 more]; ACAT1 [PMID 676035, 4326157, 11150295, 16788062, 17371050, 17762044 and 2 more]; ACAT2 [PMID 15733928]; ACSS3; PCCA, PCCB [PMID 3460076, 8188292, 11150295].
- ACSS3 catalyses a step that precedes the step catalysed by ACADM [PMID 7061426, 7150652, 8717435, 11768308, 16906315]; ACSS1, PCCA, PCCB.
- ALDH2 catalyses a step that precedes the step catalysed by ABAT [PMID 15304357].
- ALDH6A1 catalyses a step that precedes the step catalysed by ACACA [PMID 1527093, 10947204, 20952656]; ACADM [PMID 1527093, 2565344, 3035565, 7698750, 8276399, 10947204 and 3 more]; ACAT1 [PMID 676035, 1527093, 6418146, 10947204, 17371050]; ACAT2 [PMID 1527093, 15733928]; ACSS1, ACSS3; PCCA, PCCB [PMID 1527093, 3460076, 6765947, 8188292, 8434582, 10947204 and 2 more].
- Each of BCKDHA, BCKDHB, DBT catalyses a step that precedes the step catalysed by PCCA, PCCB [PMID 3718468, 8434582].
- DLD catalyses a step that precedes the step catalysed by ACAT1 [PMID 676035, 3174635, 9045657, 12372595, 16049940, 16436377 and 2 more]; ACAT2; PCCA, PCCB [PMID 3718468, 8434582].
- ECHS1 catalyses a step that precedes the step catalysed by ACADM [PMID 1047780, 2565344, 3035565, 7698750, 7923814, 8188708 and 15 more]; ALDH2 [PMID 12654921, 20195903, 20490924]; ALDH6A1 [PMID 1527093, 6418146, 8188708, 10947204, 11580916]; HIBCH [PMID 8824301, 13457352, 26251176].
- HIBCH catalyses a step that precedes the step catalysed by ACAT1 [PMID 3709573, 5725512, 8824301, 13457352, 17371050]; ACAT2 [PMID 8824301, 13457352, 15733928]; ALDH6A1 [PMID 1527093, 8824301, 10947204, 13457352]; BCKDHA, BCKDHB, DBT [PMID 2188967, 2365818, 3718468, 7918575, 8824301, 9621512 and 4 more]; DLD [PMID 2188967, 2365818, 3174635, 3718468, 7918575, 8076640 and 12 more]; ECHS1.
- LDHAL6B catalyses a step that precedes the step catalysed by BCKDHA, BCKDHB, DBT, DLD.
- MLYCD catalyses a step that precedes the step catalysed by ACACA.
- Each of PCCA, PCCB catalyses a step that precedes the step catalysed by MCEE [PMID 3460076, 6765947, 8188292, 8434582, 11481338, 13752080 and 2 more].
- Coenzyme A is consumed under control of ACAT1, ACAT2, ALDH6A1, BCKDHA, BCKDHB, DBT, DLD, HIBCH.
- 2-hydroxybutyric acid is consumed under control of LDHAL6B [PMID 10108, 21765].
- acetoacetyl-CoA is consumed under control of ACAT1, ACAT2.
- acetyl-CoA is consumed under control of ACACA, ACAT1, ACAT2.
- Each of water, (S)-methylmalonaldehydic acid is consumed under control of ALDH2, ALDH6A1.
- ATP is consumed under control of ACACA, PCCA, PCCB.
- (S)-methylmalonyl-CoA is consumed under control of MCEE [PMID 11481338, 13934211].
- acryloyl-CoA is consumed under control of ACADM, ECHS1.
- malonyl-CoA is consumed under control of MLYCD.
- propionyl-CoA is consumed under control of ACADM, ACSS1, ACSS3; PCCA, PCCB [PMID 6765947, 13752080, 16023992].
- NAD(+) is consumed under control of ALDH2, ALDH6A1, BCKDHA, BCKDHB, DBT, DLD.
- Each of adenosine 5'-monophosphate, pantetheine, propionic acid, propanoyl-AMP is consumed under control of ACSS1, ACSS3.
- beta-alanine is consumed under control of ABAT [PMID 15304357].
- hydrogencarbonate is consumed under control of ACACA [PMID 7732023, 9099716, 10677481, 16854592, 17223360, 18455495 and 6 more]; PCCA, PCCB [PMID 3460076, 8188292, 8434582].
- 3-oxopropanoic acid is consumed under control of ALDH6A1.
- 3-hydroxypropanoyl-CoA is consumed under control of ECHS1, HIBCH.
- 2-oxobutanoic acid is consumed under control of BCKDHA, BCKDHB, DBT, DLD, LDHAL6B.
- 2-oxoglutaric acid is consumed under control of ABAT.
- 3-hydroxypropionic acid is consumed under control of HIBCH.
- Malonyl-CoA semialdehyde is used to produce 3-hydroxypropanoyl-CoA, malonyl-CoA.
- Coenzyme A is used to produce 3-hydroxypropanoyl-CoA, NADH, acetyl-CoA, carbon dioxide, hydrogencarbonate, propionyl-CoA.
- 2-hydroxybutyric acid is used to produce 2-oxobutanoic acid.
- acetoacetyl-CoA is used to produce acetyl-CoA.
- acetyl-CoA is used to produce ADP, Coenzyme A, acetoacetyl-CoA, malonyl-CoA, phosphoric acid.
- water is used to produce NADH, methylmalonic acid, propionyl-CoA; hydrogencarbonate [PMID 7011879, 7574487, 7672338, 10677517, 10938543, 11101628 and 10 more].
- succinyl-CoA is used to produce (R)-methylmalonyl-CoA.
- Each of ATP, hydrogencarbonate is used to produce (S)-methylmalonyl-CoA, ADP, dihydrogen, malonyl-CoA, phosphoric acid.
- (R)-methylmalonyl-CoA is used to produce succinyl-CoA.
- (S)-methylmalonyl-CoA is used to produce (R)-methylmalonyl-CoA [PMID 11481338, 13934211].
- acryloyl-CoA is used to produce 3-hydroxypropanoyl-CoA, propionyl-CoA.
- malonyl-CoA is used to produce Malonyl-CoA semialdehyde, acetyl-CoA.
- propionyl-CoA is used to produce ADP, ATP, acryloyl-CoA, dihydrogen, pantetheine, propanoyl-AMP; (S)-methylmalonyl-CoA [PMID 6765947, 13752080, 16023992].
- NAD(+) is used to produce NADH, acetyl-CoA, carbon dioxide, hydrogencarbonate, methylmalonic acid, propionyl-CoA.
- adenosine 5'-monophosphate is used to produce ATP, pantetheine; propanoyl-AMP [PMID 1924964, 2009071, 2884217, 7341659, 10843999].
- L-valine is used to produce (S)-methylmalonaldehydic acid.
- pantetheine is used to produce adenosine 5'-monophosphate, propionyl-CoA.
- Each of beta-alanine, 2-oxoglutaric acid is used to produce 3-oxopropanoic acid, L-glutamic acid.
- 3-oxopropanoic acid is used to produce NADH, acetyl-CoA, carbon dioxide.
- 3-hydroxypropanoyl-CoA is used to produce 3-hydroxypropionic acid, Coenzyme A, Malonyl-CoA semialdehyde, acryloyl-CoA.
- (S)-methylmalonaldehydic acid is used to produce NADH, hydrogencarbonate, methylmalonic acid, propionyl-CoA.
- propionic acid is used to produce propanoyl-AMP.
- 2-oxobutanoic acid is used to produce 2-hydroxybutyric acid, NADH, propionyl-CoA.
- 3-hydroxypropionic acid is used to produce 3-hydroxypropanoyl-CoA.
- propanoyl-AMP is used to produce propionic acid, propionyl-CoA; adenosine 5'-monophosphate [PMID 1924964, 2009071, 2884217, 7341659, 10843999].
- ABAT controls production of 3-oxopropanoic acid, L-glutamic acid.
- ACACA controls production of ADP, malonyl-CoA, phosphoric acid.
- ACADM controls production of acryloyl-CoA, propionyl-CoA.
- Each of ACAT1, ACAT2 controls production of Coenzyme A, acetoacetyl-CoA, acetyl-CoA.
- ACSS1 controls production of pantetheine, propanoyl-AMP, propionic acid, propionyl-CoA; adenosine 5'-monophosphate [PMID 4326157, 11150295].
- ACSS3 controls production of adenosine 5'-monophosphate, pantetheine, propanoyl-AMP, propionic acid, propionyl-CoA.
- ALDH2 controls production of NADH, methylmalonic acid.
- ALDH6A1 controls production of NADH, acetyl-CoA, carbon dioxide; propionyl-CoA [PMID 1527093, 10947204]; hydrogencarbonate [PMID 10947204].
- Each of BCKDHA, BCKDHB, DBT, DLD controls production of NADH, propionyl-CoA.
- ECHS1 controls production of acryloyl-CoA [PMID 25125611]; 3-hydroxypropanoyl-CoA.
- HIBCH controls production of 3-hydroxypropanoyl-CoA, 3-hydroxypropionic acid, Coenzyme A.
- LDHAL6B controls production of 2-hydroxybutyric acid [PMID 10108, 21765]; 2-oxobutanoic acid.
- MCEE controls production of (R)-methylmalonyl-CoA [PMID 11481338, 13934211].
- MLYCD controls production of acetyl-CoA.
- Each of PCCA, PCCB controls production of (S)-methylmalonyl-CoA [PMID 6765947, 13752080, 16023992]; ADP, dihydrogen.
- Coenzyme A reacts with (S)-methylmalonaldehydic acid, 2-oxobutanoic acid, 3-hydroxypropionic acid, 3-oxopropanoic acid, NAD(+), acetoacetyl-CoA, water.
- acetyl-CoA reacts with ATP, hydrogencarbonate.
- water reacts with (S)-methylmalonaldehydic acid, NAD(+).
- ATP reacts with hydrogencarbonate, propionyl-CoA.
- propionyl-CoA reacts with adenosine 5'-monophosphate, diphosphate(4-), hydrogencarbonate.
- NAD(+) reacts with (S)-methylmalonaldehydic acid, 2-oxobutanoic acid, 3-oxopropanoic acid.
- adenosine 5'-monophosphate reacts with diphosphate(4-), propionic acid.
- pantetheine reacts with propanoyl-AMP.
- beta-alanine reacts with 2-oxoglutaric acid.
- Found in complexes with one another: BCKDHA, BCKDHB, DBT, DLD [PMID 3593587, 10745006, 14681455, 17329260].
- Found in complexes with one another: PCCA, PCCB [PMID 6765947, 14681455, 20725044, 29033250].

Genes (20): ABAT, ACACA, ACADM, ACAT1, ACAT2, ACSS1, ACSS3, ALDH2, ALDH6A1, BCKDHA, BCKDHB, DBT, DLD, ECHS1, HIBCH, LDHAL6B, MCEE, MLYCD, PCCA, PCCB
Small molecules (35): (R)-methylmalonyl-CoA; (S)-methylmalonaldehydic acid; (S)-methylmalonyl-CoA; 2-hydroxybutyric acid; 2-oxobutanoic acid; 2-oxoglutaric acid; 3-hydroxypropanoyl-CoA; 3-hydroxypropionic acid; 3-oxopropanoic acid; ADP; ATP; Coenzyme A; L-glutamic acid; L-valine; Malonyl-CoA semialdehyde; NAD(+); NADH; acetoacetyl-CoA; acetyl-CoA; acryloyl-CoA; adenosine 5'-monophosphate; beta-alanine; carbon dioxide; dihydrogen; diphosphate(4-); hydrogencarbonate; malonyl-CoA; methylmalonic acid; pantetheine; phosphoric acid; propanoyl-AMP; propionic acid; propionyl-CoA; succinyl-CoA; water

Pathway: Propanoate Metabolism